Regulon: CCA1 regulon
Species: Arabidopsis thaliana
Database: AGRIS AtRegNet
Regulator gene: AT2G46830, circadian clock associated 1

Repressed targets (3):
- TOC1 (AT5G61380), CCT motif -containing response regulator protein: direct, Alabadi et al. 2001, PMID 11486091
- ELF4 (AT2G40080), EARLY FLOWERING-like protein (DUF1313): direct, Li et al.
- PRR5 (AT5G24470), two-component response regulator-like protein: direct, PMID 26941090
